Curated chemical-gene interactions, Comparative Toxicogenomics Database (part 6 of 8)
Organism: Homo sapiens

- [the compound co-treated with Calcitriol] results in increased expression of POTEG mRNA (PMID 21592394)
- [the compound co-treated with Calcitriol] results in increased expression of POTEH mRNA (PMID 21592394)
- [the compound co-treated with Calcitriol] results in increased expression of POTEM mRNA (PMID 21592394)
- [the compound co-treated with Calcitriol] results in decreased expression of POU2AF3 mRNA (PMID 21592394)
- [the compound co-treated with Calcitriol] results in increased expression of PPARA mRNA (PMID 21592394)
- [the compound co-treated with Calcitriol] results in increased expression of PPFIBP2 mRNA (PMID 21592394)
- [the compound co-treated with Calcitriol] results in increased expression of PPIC mRNA (PMID 21592394)
- [the compound co-treated with Calcitriol] results in decreased expression of PPIH mRNA (PMID 21592394)
- [the compound co-treated with Calcitriol] results in increased expression of PPL mRNA (PMID 21592394)
- [the compound co-treated with Calcitriol] results in increased expression of PPP1CB mRNA (PMID 21592394)
- [the compound co-treated with Calcitriol] results in decreased expression of PPP1R14C mRNA (PMID 21592394)
- [the compound co-treated with Calcitriol] results in decreased expression of PPP2R3B mRNA (PMID 21592394)
- [the compound co-treated with Calcitriol] results in increased expression of PPP2R5B mRNA (PMID 21592394)
- [the compound co-treated with Calcitriol] results in decreased expression of PRC1 mRNA (PMID 21592394)
- [the compound co-treated with Calcitriol] results in decreased expression of PRIM1 mRNA (PMID 21592394)
- [the compound co-treated with Calcitriol] results in increased expression of PRIMA1 mRNA (PMID 21592394)
- [the compound co-treated with Calcitriol] results in decreased expression of PRIMPOL mRNA (PMID 21592394)
- [the compound co-treated with Calcitriol] results in decreased expression of PRKD1 mRNA (PMID 21592394)
- 2-mercaptomethyl-3-guanidinoethylthiopropionic acid inhibits the reaction [[PRL co-treated with furylacryloylalanylarginine co-treated with the compound] results in increased abundance of Nitric Oxide] (PMID 21688280)
- [PRL co-treated with furylacryloylalanylarginine co-treated with the compound] results in increased abundance of Nitric Oxide (PMID 21688280)
- PRL protein affects the abundance of the compound (PMID 956353)
- PRL protein results in decreased abundance of the compound (PMID 12650681, 2943108, 8977754)
- PRL protein results in increased abundance of the compound (PMID 12650681)
- PRL protein results in increased secretion of the compound (PMID 6643949)
- [the compound co-treated with Calcitriol] results in increased expression of PRODH mRNA (PMID 21592394)
- [the compound co-treated with Calcitriol] results in increased expression of PROSER2 mRNA (PMID 21592394)
- [the compound co-treated with Calcitriol] results in decreased expression of PRPF38A mRNA (PMID 21592394)
- [the compound co-treated with Calcitriol] results in decreased expression of PRR11 mRNA (PMID 21592394)
- [the compound co-treated with Calcitriol] results in decreased expression of PRR16 mRNA (PMID 21592394)
- [the compound co-treated with Calcitriol] results in decreased expression of PRR3 mRNA (PMID 21592394)
- [the compound co-treated with Calcitriol] results in increased expression of PRSS22 mRNA (PMID 21592394)
- [the compound co-treated with Calcitriol] results in increased expression of PRSS23 mRNA (PMID 21592394)
- [the compound co-treated with Calcitriol] results in increased expression of PSMB10 mRNA (PMID 21592394)
- [the compound co-treated with Calcitriol] results in decreased expression of PSMC3IP mRNA (PMID 21592394)
- [the compound co-treated with Calcitriol] results in decreased expression of PSRC1 mRNA (PMID 21592394)
- Wortmannin inhibits the reaction [the compound results in increased phosphorylation of PTK2 protein] (PMID 16038899)
- [the compound co-treated with Calcitriol] results in increased expression of PTPN21 mRNA (PMID 21592394)
- [the compound co-treated with Calcitriol] results in increased expression of PTPRM mRNA (PMID 21592394)
- [the compound co-treated with Calcitriol] results in increased expression of PTPRN2 mRNA (PMID 21592394)
- [the compound co-treated with Calcitriol] results in decreased expression of PTTG1 mRNA (PMID 21592394)
- [the compound co-treated with Calcitriol] results in decreased expression of PTTG2 mRNA (PMID 21592394)
- [the compound co-treated with Calcitriol] results in increased expression of QSOX1 mRNA (PMID 21592394)
- [the compound co-treated with Calcitriol] results in increased expression of RAB11FIP1 mRNA (PMID 21592394)
- [the compound co-treated with Calcitriol] results in decreased expression of RAB23 mRNA (PMID 21592394)
- [the compound co-treated with Calcitriol] results in increased expression of RAB4B mRNA (PMID 21592394)
- [the compound co-treated with Calcitriol] results in decreased expression of RACGAP1 mRNA (PMID 21592394)
- [the compound co-treated with Calcitriol] results in decreased expression of RAD18 mRNA (PMID 21592394)
- [the compound co-treated with Calcitriol] results in decreased expression of RAD51 mRNA (PMID 21592394)
- [the compound co-treated with Calcitriol] results in decreased expression of RAD51AP1 mRNA (PMID 21592394)
- [the compound co-treated with Calcitriol] results in decreased expression of RAD51C mRNA (PMID 21592394)
- [the compound co-treated with Calcitriol] results in decreased expression of RAD54L mRNA (PMID 21592394)
- [the compound results in increased activity of RAF1 protein] which results in increased activity of RPS6KB1 protein (PMID 20372086)
- [the compound results in increased activity of RAF1 protein] which results in increased activity of STAT5A protein (PMID 20372086)
- [the compound co-treated with Calcitriol] results in decreased expression of RAI14 mRNA (PMID 21592394)
- [the compound co-treated with Calcitriol] results in increased expression of RAI2 mRNA (PMID 21592394)
- [the compound co-treated with Calcitriol] results in increased expression of RALGAPA2 mRNA (PMID 21592394)
- [the compound co-treated with Calcitriol] results in increased expression of RAMP1 mRNA (PMID 21592394)
- [the compound co-treated with Calcitriol] results in increased expression of RAPH1 mRNA (PMID 21592394)
- [the compound co-treated with Calcitriol] results in increased expression of RASD1 mRNA (PMID 21592394)
- [the compound co-treated with Calcitriol] results in decreased expression of RASL11A mRNA (PMID 21592394)
- [the compound co-treated with Calcitriol] results in decreased expression of RASL11B mRNA (PMID 21592394)
- [the compound co-treated with Calcitriol] results in decreased expression of RBBP8 mRNA (PMID 21592394)
- [the compound co-treated with Calcitriol] results in decreased expression of RBL1 mRNA (PMID 21592394)
- [the compound co-treated with Calcitriol] results in decreased expression of RBMXL1 mRNA (PMID 21592394)
- [the compound co-treated with Calcitriol] results in increased expression of RCAN1 mRNA (PMID 21592394)
- [the compound co-treated with Calcitriol] results in decreased expression of RCCD1 mRNA (PMID 21592394)
- [the compound co-treated with Calcitriol] results in decreased expression of RDM1 mRNA (PMID 21592394)
- [the compound co-treated with Calcitriol] results in decreased expression of RECQL4 mRNA (PMID 21592394)
- [the compound co-treated with Calcitriol] results in increased expression of RELB mRNA (PMID 21592394)
- [the compound co-treated with Calcitriol] results in decreased expression of RFC2 mRNA (PMID 21592394)
- [the compound co-treated with Calcitriol] results in decreased expression of RFC3 mRNA (PMID 21592394)
- [the compound co-treated with Calcitriol] results in decreased expression of RFC4 mRNA (PMID 21592394)
- [the compound co-treated with Calcitriol] results in decreased expression of RFLNB mRNA (PMID 21592394)
- [the compound co-treated with Calcitriol] results in increased expression of RFPL1 mRNA (PMID 21592394)
- [the compound co-treated with Calcitriol] results in decreased expression of RFWD3 mRNA (PMID 21592394)
- [the compound co-treated with Calcitriol] results in increased expression of RGMB mRNA (PMID 21592394)
- [the compound co-treated with Calcitriol] results in increased expression of RGS11 mRNA (PMID 21592394)
- [the compound co-treated with Calcitriol] results in increased expression of RGS17 mRNA (PMID 21592394)
- [the compound co-treated with Calcitriol] results in decreased expression of RGS3 mRNA (PMID 21592394)
- [the compound co-treated with Calcitriol] results in increased expression of RIN2 mRNA (PMID 21592394)
- [the compound co-treated with Calcitriol] results in increased expression of RIN3 mRNA (PMID 21592394)
- [the compound co-treated with Calcitriol] results in increased expression of RIPK4 mRNA (PMID 21592394)
- [the compound co-treated with Calcitriol] results in decreased expression of RLN1 mRNA (PMID 21592394)
- [the compound co-treated with Calcitriol] results in decreased expression of RLN2 mRNA (PMID 21592394)
- [the compound co-treated with Calcitriol] results in decreased expression of RMI1 mRNA (PMID 21592394)
- [the compound co-treated with Calcitriol] results in decreased expression of RMI2 mRNA (PMID 21592394)
- [the compound co-treated with Calcitriol] results in decreased expression of RNASEH2A mRNA (PMID 21592394)
- [the compound co-treated with Calcitriol] results in decreased expression of RNASEH2B mRNA (PMID 21592394)
- [the compound co-treated with Calcitriol] results in increased expression of RNASEL mRNA (PMID 21592394)
- [the compound co-treated with Calcitriol] results in increased expression of RNF103 mRNA (PMID 21592394)
- [the compound co-treated with Calcitriol] results in decreased expression of RNF138 mRNA (PMID 21592394)
- [the compound co-treated with Calcitriol] results in increased expression of RNF19A mRNA (PMID 21592394)
- [the compound co-treated with Calcitriol] results in decreased expression of RNLS mRNA (PMID 21592394)
- [the compound co-treated with Calcitriol] results in increased expression of ROM1 mRNA (PMID 21592394)
- [the compound co-treated with Calcitriol] results in decreased expression of RPA2 mRNA (PMID 21592394)
- [the compound co-treated with Calcitriol] results in decreased expression of RPIA mRNA (PMID 21592394)
- [the compound co-treated with Calcitriol] results in decreased expression of RPL10P8 mRNA (PMID 21592394)
- [the compound co-treated with Calcitriol] results in decreased expression of RPS19 mRNA (PMID 21592394)
- [bicalutamide co-treated with the compound] results in decreased phosphorylation of RPS6 protein (PMID 21036700)
- Sirolimus inhibits the reaction [the compound results in increased phosphorylation of RPS6 protein] (PMID 21036700)
- [the compound co-treated with Calcitriol] results in increased expression of RPS6KA1 mRNA (PMID 21592394)
- [the compound co-treated with Calcitriol] results in increased expression of RPS6KA3 mRNA (PMID 21592394)
- [bicalutamide co-treated with the compound] results in decreased phosphorylation of RPS6KB1 protein (PMID 21036700)
- Sirolimus inhibits the reaction [the compound results in increased phosphorylation of RPS6KB1 protein] (PMID 21036700)
- [the compound co-treated with Calcitriol] results in increased expression of RRAS mRNA (PMID 21592394)
- [the compound co-treated with Calcitriol] results in decreased expression of RRM2 mRNA (PMID 21592394)
- [the compound co-treated with Calcitriol] results in decreased expression of RTKN2 mRNA (PMID 21592394)
- [the compound co-treated with Calcitriol] results in increased expression of RTN2 mRNA (PMID 21592394)
- [the compound co-treated with Calcitriol] results in decreased expression of RTTN mRNA (PMID 21592394)
- [the compound co-treated with Calcitriol] results in increased expression of RUNX1 mRNA (PMID 21592394)
- [the compound co-treated with Calcitriol] results in increased expression of S100A10 mRNA (PMID 21592394)
- [the compound co-treated with Calcitriol] results in increased expression of S100P mRNA (PMID 21592394)
- [the compound co-treated with Calcitriol] results in increased expression of SAA1 mRNA (PMID 21592394)
- [the compound co-treated with Calcitriol] results in increased expression of SAA2 mRNA (PMID 21592394)
- [the compound co-treated with Calcitriol] results in decreased expression of SAMD13 mRNA (PMID 21592394)
- [the compound co-treated with Calcitriol] results in increased expression of SAMD9 mRNA (PMID 21592394)
- [the compound co-treated with Calcitriol] results in decreased expression of SASS6 mRNA (PMID 21592394)
- [the compound co-treated with Calcitriol] results in decreased expression of SCARA3 mRNA (PMID 21592394)
- [Linoleic Acid co-treated with the compound] results in increased expression of SCD mRNA (PMID 21457203)
- [the compound co-treated with Calcitriol] results in decreased expression of SCLT1 mRNA (PMID 21592394)
- [the compound co-treated with Calcitriol] results in decreased expression of SCML2 mRNA (PMID 21592394)
- [the compound co-treated with Calcitriol] results in increased expression of SCN1B mRNA (PMID 21592394)
- Flutamide inhibits the reaction [the compound results in increased expression of SCNN1A mRNA] (PMID 16172422)
- [the compound co-treated with Calcitriol] results in increased expression of SCUBE2 mRNA (PMID 21592394)
- [the compound co-treated with Calcitriol] results in increased expression of SDCBP2 mRNA (PMID 21592394)
- [the compound co-treated with Calcitriol] results in increased expression of SDK1 mRNA (PMID 21592394)
- [the compound co-treated with Calcitriol] results in increased expression of SEC14L1 mRNA (PMID 21592394)
- alpha-terpineol inhibits the reaction [the compound results in increased expression of SEC14L2 mRNA] (PMID 31393563)
- Eucalyptol inhibits the reaction [the compound results in increased expression of SEC14L2 mRNA] (PMID 31393563)
- Flutamide inhibits the reaction [the compound results in increased expression of SEC14L2 mRNA] (PMID 31393563)
- gamma-terpinene inhibits the reaction [the compound results in increased expression of SEC14L2 mRNA] (PMID 31393563)
- lavender oil inhibits the reaction [the compound results in increased expression of SEC14L2 mRNA] (PMID 31393563)
- Limonene inhibits the reaction [the compound results in increased expression of SEC14L2 mRNA] (PMID 31393563)
- linalool inhibits the reaction [the compound results in increased expression of SEC14L2 mRNA] (PMID 31393563)
- linalyl acetate inhibits the reaction [the compound results in increased expression of SEC14L2 mRNA] (PMID 31393563)
- Tea Tree Oil inhibits the reaction [the compound results in increased expression of SEC14L2 mRNA] (PMID 31393563)
- terpinenol-4 inhibits the reaction [the compound results in increased expression of SEC14L2 mRNA] (PMID 31393563)
- [the compound co-treated with Calcitriol] results in increased expression of SEC14L2 mRNA (PMID 21592394)
- [the compound co-treated with Calcitriol] results in increased expression of SECTM1 mRNA (PMID 21592394)
- [the compound co-treated with Calcitriol] results in increased expression of SERHL mRNA (PMID 21592394)
- [the compound co-treated with Calcitriol] results in increased expression of SERINC2 mRNA (PMID 21592394)
- [the compound co-treated with Calcitriol] results in increased expression of SERPINA3 mRNA (PMID 21592394)
- [the compound co-treated with Calcitriol] results in increased expression of SERPINB8 mRNA (PMID 21592394)
- [the compound co-treated with Calcitriol] results in decreased expression of SERPINI1 mRNA (PMID 21592394)
- [the compound co-treated with Calcitriol] results in decreased expression of SESN1 mRNA (PMID 21592394)
- [the compound co-treated with Calcitriol] results in decreased expression of SGO1 mRNA (PMID 21592394)
- [the compound co-treated with Calcitriol] results in decreased expression of SGO2 mRNA (PMID 21592394)
- [the compound co-treated with Calcitriol] results in increased expression of SH2D4A mRNA (PMID 21592394)
- [the compound co-treated with Calcitriol] results in increased expression of SH3BGRL mRNA (PMID 21592394)
- [the compound co-treated with Calcitriol] results in increased expression of SH3D21 mRNA (PMID 21592394)
- [the compound co-treated with Calcitriol] results in increased expression of SH3GLB1 mRNA (PMID 21592394)
- [the compound co-treated with Calcitriol] results in increased expression of SH3TC1 mRNA (PMID 21592394)
- [the compound co-treated with Calcitriol] results in increased expression of SH3YL1 mRNA (PMID 21592394)
- [the compound co-treated with Calcitriol] results in increased expression of SHC2 mRNA (PMID 21592394)
- [the compound co-treated with Calcitriol] results in decreased expression of SHCBP1 mRNA (PMID 21592394)
- [the compound co-treated with Calcitriol] results in increased expression of SHISA4 mRNA (PMID 21592394)
- [the compound co-treated with Calcitriol] results in increased expression of SHROOM2 mRNA (PMID 21592394)
- [the compound co-treated with Calcitriol] results in decreased expression of SI mRNA (PMID 21592394)
- [the compound co-treated with Calcitriol] results in increased expression of SIPA1L2 mRNA (PMID 21592394)
- [the compound co-treated with Calcitriol] results in decreased expression of SIVA1 mRNA (PMID 21592394)
- [the compound co-treated with Calcitriol] results in decreased expression of SKA1 mRNA (PMID 21592394)
- [the compound co-treated with Calcitriol] results in decreased expression of SKA2 mRNA (PMID 21592394)
- [the compound co-treated with Calcitriol] results in decreased expression of SKA3 mRNA (PMID 21592394)
- [the compound co-treated with Calcitriol] results in decreased expression of SKP2 mRNA (PMID 21592394)
- [the compound co-treated with Calcitriol] results in increased expression of SLA2 mRNA (PMID 21592394)
- [the compound co-treated with Calcitriol] results in increased expression of SLC10A7 mRNA (PMID 21592394)
- [the compound co-treated with Calcitriol] results in increased expression of SLC15A2 mRNA (PMID 21592394)
- [the compound co-treated with Calcitriol] results in decreased expression of SLC16A14 mRNA (PMID 21592394)
- [the compound co-treated with Calcitriol] results in increased expression of SLC16A5 mRNA (PMID 21592394)
- [the compound co-treated with Calcitriol] results in increased expression of SLC17A5 mRNA (PMID 21592394)
- [the compound co-treated with Calcitriol] results in decreased expression of SLC18B1 mRNA (PMID 21592394)
- [the compound co-treated with Calcitriol] results in decreased expression of SLC25A19 mRNA (PMID 21592394)
- [the compound co-treated with Calcitriol] results in increased expression of SLC25A20 mRNA (PMID 21592394)
- [the compound co-treated with Calcitriol] results in increased expression of SLC25A4 mRNA (PMID 21592394)
- [the compound co-treated with Calcitriol] results in increased expression of SLC26A3 mRNA (PMID 21592394)
- [the compound co-treated with Calcitriol] results in increased expression of SLC27A1 mRNA (PMID 21592394)
- [the compound co-treated with Calcitriol] results in decreased expression of SLC29A1 mRNA (PMID 21592394)
- [the compound co-treated with Calcitriol] results in increased expression of SLC2A14 mRNA (PMID 21592394)
- [the compound co-treated with Calcitriol] results in increased expression of SLC2A3 mRNA (PMID 21592394)
- Metformin affects the reaction [the compound results in decreased expression of SLC2A4] (PMID 19328476)
- [the compound co-treated with Calcitriol] results in increased expression of SLC2A4 mRNA (PMID 21592394)
- [the compound co-treated with Calcitriol] results in increased expression of SLC31A2 mRNA (PMID 21592394)
- [the compound co-treated with Calcitriol] results in increased expression of SLC39A11 mRNA (PMID 21592394)
- 3',5'-dichloro-2-hydroxy-2-methylbut-3-enanilide inhibits the reaction [the compound binds to SLC39A9 protein] (PMID 31152826)
- prochloraz inhibits the reaction [the compound binds to SLC39A9 protein] (PMID 31152826)
- vinclozolin inhibits the reaction [the compound binds to SLC39A9 protein] (PMID 31152826)
- [the compound co-treated with Calcitriol] results in increased expression of SLC41A1 mRNA (PMID 21592394)
- [the compound co-treated with Calcitriol] results in increased expression of SLC41A2 mRNA (PMID 21592394)
- [the compound co-treated with Calcitriol] results in increased expression of SLC43A1 mRNA (PMID 21592394)
- [the compound co-treated with Calcitriol] results in decreased expression of SLC44A1 mRNA (PMID 21592394)
- [the compound co-treated with Calcitriol] results in increased expression of SLC44A4 mRNA (PMID 21592394)
- [the compound co-treated with Calcitriol] results in increased expression of SLC45A2 mRNA (PMID 21592394)
- [the compound co-treated with Calcitriol] results in increased expression of SLC4A11 mRNA (PMID 21592394)
- [the compound co-treated with Calcitriol] results in increased expression of SLC66A1 mRNA (PMID 21592394)
- [the compound co-treated with Calcitriol] results in increased expression of SLC67A1 mRNA (PMID 21592394)
- [the compound co-treated with Calcitriol] results in increased expression of SLC6A3 mRNA (PMID 21592394)
- [the compound co-treated with Calcitriol] results in decreased expression of SLC7A2 mRNA (PMID 21592394)
- [the compound co-treated with Calcitriol] results in increased expression of SLC9D1 mRNA (PMID 21592394)
- [the compound co-treated with Calcitriol] results in decreased expression of SLITRK3 mRNA (PMID 21592394)
- [the compound co-treated with Calcitriol] results in decreased expression of SMAGP mRNA (PMID 21592394)
- [the compound co-treated with Calcitriol] results in decreased expression of SMC2 mRNA (PMID 21592394)
- [the compound co-treated with Calcitriol] results in decreased expression of SMC4 mRNA (PMID 21592394)
- [the compound co-treated with Calcitriol] results in increased expression of SMIM14 mRNA (PMID 21592394)
- [the compound co-treated with Calcitriol] results in increased expression of SMOX mRNA (PMID 21592394)
- [the compound co-treated with Calcitriol] results in increased expression of SNAI2 mRNA (PMID 21592394)
- [the compound co-treated with Calcitriol] results in increased expression of SNAI3 mRNA (PMID 21592394)
- [the compound co-treated with Calcitriol] results in increased expression of SNAPC1 mRNA (PMID 21592394)
- [the compound co-treated with Calcitriol] results in increased expression of SNCG mRNA (PMID 21592394)
- [the compound co-treated with Calcitriol] results in decreased expression of SNHG12 mRNA (PMID 21592394)
- [the compound co-treated with Calcitriol] results in increased expression of SNX25 mRNA (PMID 21592394)
- [the compound co-treated with Calcitriol] results in increased expression of SNX33 mRNA (PMID 21592394)
- [the compound co-treated with Calcitriol] results in increased expression of SOCS2 mRNA (PMID 21592394)
- [the compound co-treated with Calcitriol] results in increased expression of SOX9 mRNA (PMID 21592394)
- [the compound co-treated with Calcitriol] results in increased expression of SP140L mRNA (PMID 21592394)
- [the compound co-treated with Calcitriol] results in decreased expression of SP4 mRNA (PMID 21592394)
- [the compound co-treated with Calcitriol] results in increased expression of SPAG1 mRNA (PMID 21592394)
- [the compound co-treated with Calcitriol] results in decreased expression of SPAG5 mRNA (PMID 21592394)
- [the compound co-treated with Calcitriol] results in decreased expression of SPC24 mRNA (PMID 21592394)
- [the compound co-treated with Calcitriol] results in decreased expression of SPC25 mRNA (PMID 21592394)
- [the compound co-treated with Calcitriol] results in decreased expression of SPDL1 mRNA (PMID 21592394)
- [the compound co-treated with Calcitriol] results in increased expression of SPECC1 mRNA (PMID 21592394)
- [the compound co-treated with Calcitriol] results in decreased expression of SPIN4 mRNA (PMID 21592394)
- [the compound co-treated with Calcitriol] results in increased expression of SPRING1 mRNA (PMID 21592394)
- [Finasteride co-treated with the compound] results in increased expression of SRD5A1 mRNA (PMID 23523586)
- [Finasteride co-treated with tributyltin co-treated with the compound] results in increased expression of SRD5A1 mRNA (PMID 23523586)
- [tributyltin co-treated with the compound] results in increased expression of SRD5A1 mRNA (PMID 23523586)
- diphlorethohydroxycarmalol inhibits the reaction [the compound results in increased activity of SRD5A2 protein] (PMID 39922549)
- Finasteride inhibits the reaction [the compound results in increased activity of SRD5A2 protein] (PMID 39922549)
- Finasteride inhibits the reaction [the compound results in increased expression of SRD5A2 mRNA] (PMID 23523586)
- Finasteride promotes the reaction [tributyltin inhibits the reaction [the compound results in increased expression of SRD5A2 mRNA]] (PMID 23523586)
- tributyltin inhibits the reaction [the compound results in increased expression of SRD5A2 mRNA] (PMID 23523586)
- tributyltin promotes the reaction [Finasteride inhibits the reaction [the compound results in increased expression of SRD5A2 mRNA]] (PMID 23523586)
- [the compound co-treated with Calcitriol] results in increased expression of SRRM3 mRNA (PMID 21592394)
- [the compound co-treated with Calcitriol] results in decreased expression of SSX2 mRNA (PMID 21592394)
- [the compound co-treated with Calcitriol] results in decreased expression of SSX4 mRNA (PMID 21592394)
- [the compound co-treated with Calcitriol] results in increased expression of ST6GALNAC1 mRNA (PMID 21592394)
- [the compound co-treated with Calcitriol] results in decreased expression of ST7 mRNA (PMID 21592394)
- [the compound co-treated with Calcitriol] results in increased expression of STAP2 mRNA (PMID 21592394)
- [the compound co-treated with Calcitriol] results in increased expression of STARD4 mRNA (PMID 21592394)
- [the compound co-treated with Calcitriol] results in increased expression of STAT5A mRNA (PMID 21592394)
- [the compound co-treated with Calcitriol] results in increased expression of STEAP4 mRNA (PMID 21592394)
- [the compound co-treated with Calcitriol] results in decreased expression of STIL mRNA (PMID 21592394)
- [the compound co-treated with Calcitriol] results in increased expression of STK17B mRNA (PMID 21592394)
- [the compound co-treated with Calcitriol] results in decreased expression of STMN1 mRNA (PMID 21592394)
- [the compound co-treated with Calcitriol] results in increased expression of SULF2 mRNA (PMID 21592394)
- [the compound co-treated with Calcitriol] results in increased expression of SULT1C1 mRNA (PMID 21592394)
- [the compound co-treated with Calcitriol] results in decreased expression of SUV39H1 mRNA (PMID 21592394)
- [the compound co-treated with Calcitriol] results in decreased expression of SUV39H2 mRNA (PMID 21592394)
- [the compound co-treated with Calcitriol] results in increased expression of SYNGR3 mRNA (PMID 21592394)
- [the compound co-treated with Calcitriol] results in increased expression of SYNPO2L mRNA (PMID 21592394)
- [the compound co-treated with Calcitriol] results in decreased expression of TACC3 mRNA (PMID 21592394)
- [the compound co-treated with Calcitriol] results in decreased expression of TANC1 mRNA (PMID 21592394)
- [the compound co-treated with Calcitriol] results in increased expression of TBC1D1 mRNA (PMID 21592394)
- [the compound co-treated with Calcitriol] results in increased expression of TBC1D2 mRNA (PMID 21592394)
- [the compound co-treated with Calcitriol] results in increased expression of TBC1D8 mRNA (PMID 21592394)
- [the compound co-treated with Calcitriol] results in increased expression of TBX15 mRNA (PMID 21592394)
- [the compound co-treated with Calcitriol] results in increased expression of TBXAS1 mRNA (PMID 21592394)
- [the compound co-treated with Calcitriol] results in decreased expression of TCF19 mRNA (PMID 21592394)
- [the compound co-treated with Calcitriol] results in increased expression of TCIM mRNA (PMID 21592394)
- [the compound co-treated with Calcitriol] results in decreased expression of TCOF1 mRNA (PMID 21592394)
- [the compound co-treated with Calcitriol] results in decreased expression of TEAD4 mRNA (PMID 21592394)
- [the compound co-treated with Calcitriol] results in decreased expression of TEDC2 mRNA (PMID 21592394)
- [the compound co-treated with Calcitriol] results in decreased expression of TERT mRNA (PMID 21592394)
- [the compound co-treated with Calcitriol] results in decreased expression of TEX30 mRNA (PMID 21592394)
- [the compound co-treated with Calcitriol] results in decreased expression of TFAP4 mRNA (PMID 21592394)
- [Dexamethasone co-treated with Fadrozole] inhibits the reaction [the compound results in increased expression of TFF1 mRNA] (PMID 15525692)
- Fadrozole inhibits the reaction [the compound results in increased expression of TFF1 mRNA] (PMID 15525692)
- Fulvestrant inhibits the reaction [the compound results in increased expression of TFF1 mRNA] (PMID 22562034)
- [the compound co-treated with Calcitriol] results in increased expression of TG mRNA (PMID 21592394)
- diphlorethohydroxycarmalol inhibits the reaction [the compound results in increased secretion of TGFB1 protein] (PMID 39922549)

Compound: Testosterone (MeSH D013739)
